EC 2.1.1.386: small RNA 2'-O-methyltransferase

Class: Transferases (EC 2.-.-.-) > Transferring one-carbon groups (EC 2.1.-.-) > Methyltransferases (EC 2.1.1.-)
Reaction catalysed:
- small RNA 3'-end nucleotide + S-adenosyl-L-methionine = small RNA 3'-end 2'-O-methylnucleotide + S-adenosyl-L-homocysteine + H(+)
Rhea reactions: small RNA 3'-end nucleotide + S-adenosyl-L-methionine = small RNA 3'-end 2'-O-methylnucleotide + S-adenosyl-L-homocysteine + H(+) (RHEA:37887)
Comments:
- The enzyme adds a 2'-O-methyl group to the ribose of the last nucleotide in several types of small RNAs (sRNAs), protecting the 3'-end of sRNAs from uridylation activity and subsequent degradation.
- Formerly EC 2.1.1.n8.
Cofactors recorded on its proteins: Mg(2+) (13)

Swiss-Prot proteins (13 in 13 organisms):
- Arabidopsis thaliana (Mouse-ear cress): HEN1 (Q9C5Q8)
- Bombyx mori (Silk moth): H9JDT2
- Caenorhabditis elegans: henn-1 (P34283)
- Danio rerio (Zebrafish) (Brachydanio rerio): henmt1 (Q568P9)
- Drosophila melanogaster (Fruit fly): Hen1 (Q7K175)
- Gallus gallus (Chicken): HENMT1 (E1BVR9)
- Homo sapiens (Human): HENMT1 (Q5T8I9)
- Macaca fascicularis (Crab-eating macaque) (Cynomolgus monkey): HENMT1 (Q4R3W5)
- Mus musculus (Mouse): Henmt1 (Q8CAE2)
- Rattus norvegicus (Rat): Henmt1 (Q32PY6)
- Schizosaccharomyces pombe (strain 972 / ATCC 24843) (Fission yeast): SPBC336.05c (Q9UST9)
- Tetrahymena thermophila (strain SB210): HEN1 (Q230X8)
- Xenopus tropicalis (Western clawed frog) (Silurana tropicalis): henmt1 (C0IN03)
